GlycolysisGluconeogenesis in Escherichia coli
Subsystem of Feist2007_EcMetabol_flux1 (BioModels MODEL3023609334), a genome-scale metabolic model of Escherichia coli. It holds 22 reactions and 32 genes.

1. enolase, EC 4.2.1.11
   D Glycerate 2 phosphate <=> H2O + Phosphoenolpyruvate  (cytosol)
   Genes: eno [b2779]

2. pyruvate kinase, EC 2.7.1.40
   ADP + H + Phosphoenolpyruvate => ATP + Pyruvate  (cytosol)
   Genes: pykA [b1854] or pykF [b1676]

3. pyruvate dehydrogenase, EC 1.2.1, 1.2.1.51, 1.2.4.1
   CoA + NAD+ + Pyruvate => Acetyl CoA + CO2 + Nicotinamide adenine dinucleotide reduced  (cytosol)
   Genes: aceE [b0114] and aceF [b0115] and lpd [b0116]

4. phosphoenolpyruvate synthase, EC 2.7.9.2
   ATP + H2O + Pyruvate => AMP + 2 H + Phosphoenolpyruvate + Phosphate  (cytosol)
   Genes: ppsA [b1702]

5. Glucose 1 phosphatase, EC 3.1.3.10
   D Glucose 1 phosphate + H2O => D Glucose + Phosphate  (periplasm)
   Genes: agp [b1002]

6. phosphoglycerate mutase, EC 5.4.2.1
   D Glycerate 2 phosphate <=> 3 Phospho D glycerate  (cytosol)
   Genes: gpmM [b3612] or ytjC [b4395] or gpmA [b0755]

7. phosphoglycerate kinase, EC 2.7.2.3
   3 Phospho D glycerate + ATP <=> 3 Phospho D glyceroyl phosphate + ADP  (cytosol)
   Genes: pgk [b2926]

8. glyceraldehyde 3 phosphate dehydrogenase, EC 1.2.1.12
   Glyceraldehyde 3 phosphate + NAD+ + Phosphate <=> 3 Phospho D glyceroyl phosphate + H + Nicotinamide adenine dinucleotide reduced  (cytosol)
   Genes: gapA [b1779]

9. fructose 6 phosphate aldolase, EC 4.1.2
   D Fructose 6 phosphate <=> Dihydroxyacetone + Glyceraldehyde 3 phosphate  (cytosol)
   Genes: fsaA [b0825] or fsaB [b3946]

10. fructose bisphosphate aldolase, EC 4.1.2.13
   D Fructose 1 6 bisphosphate <=> Dihydroxyacetone phosphate + Glyceraldehyde 3 phosphate  (cytosol)
   Genes: fbaB [b2097] or ydjI [b1773] or fbaA [b2925]

11. triose phosphate isomerase, EC 5.3.1.1
   Dihydroxyacetone phosphate <=> Glyceraldehyde 3 phosphate  (cytosol)
   Genes: tpiA [b3919]

12. fructose bisphosphatase, EC 3.1.3.11
   D Fructose 1 6 bisphosphate + H2O => D Fructose 6 phosphate + Phosphate  (cytosol)
   Genes: glpX [b3925] or fbp [b4232]

13. phosphofructokinase, EC 2.7.1.11
   ATP + D Fructose 6 phosphate => ADP + D Fructose 1 6 bisphosphate + H  (cytosol)
   Genes: pfkA [b3916] or pfkB [b1723]

14. glucose 6 phosphate isomerase, EC 5.3.1.9
   D Glucose 6 phosphate <=> D Fructose 6 phosphate  (cytosol)
   Genes: pgi [b4025]

15. glucose 6 phosphate phosphatase, EC 3.1.3.9
   D Glucose 6 phosphate + H2O => D Glucose + Phosphate  (cytosol)
   Genes: ybiV [b0822]

16. hexokinase D glucoseATP, EC 2.7.1.1
   ATP + D Glucose => ADP + D Glucose 6 phosphate + H  (cytosol)
   Genes: glk [b2388]

17. 1 4 alpha glucan branching enzyme glycogen bglycogen, EC 2.4.1.18
   glycogen => branching glycogen  (cytosol)
   Genes: glgB [b3432]

18. glycogen phosphorylase, EC 2.4.1.1
   branching glycogen + Phosphate => D Glucose 1 phosphate  (cytosol)
   Genes: malP [b3417] or glgP [b3428]

19. glucose 1 phosphate adenylyltransferase, EC 2.7.7.27
   ATP + D Glucose 1 phosphate + H => ADPglucose + Diphosphate  (cytosol)
   Genes: glgC [b3430]

20. glycogen synthase ADPGlc, EC 2.4.1.21
   ADPglucose => ADP + glycogen + H  (cytosol)
   Genes: glgA [b3429]

21. glycogen phosphorylase, EC 2.4.1.1
   glycogen + Phosphate => D Glucose 1 phosphate  (cytosol)
   Genes: glgP [b3428] or malP [b3417]

22. glycogen debranching enzyme bglycogen glycogen, EC 2.4.1.18
   branching glycogen => glycogen  (cytosol)
   Genes: glgX [b3431]

Genes: eno, fsaA, fsaB, fbaB, ydjI, fbaA, glpX, fbp, agp, ybiV, gapA, glgB, glgP, malP, glgA, glgX, glgC, glk, aceE, aceF, lpd, pfkA, pfkB, pgi, pgk, gpmM, ytjC, gpmA, ppsA, pykA, pykF, tpiA